Rosiglitazone
Didelphidae, Comparative Toxicogenomics Database, MeSH D000077154

Rosiglitazone results in decreased activity of protein:
- MAPK1, MAPK3 (PMID 20113275)

Effects on cell and tissue processes:
- Rosiglitazone inhibits the reaction [Cisplatin results in increased cell cycle], in Kidney Tubules, Proximal, Cell Line (PMID 20113275)
- Rosiglitazone results in decreased cell cycle, in Kidney Tubules, Proximal, Cell Line (PMID 20113275)
- Rosiglitazone results in decreased cell population proliferation, in Kidney Tubules, Proximal, Cell Line (PMID 20113275)
